One subsystem of OptFlux repository model iMA871, a genome-scale metabolic model of an organism that the file does not name: 12 reactions and 17 genes.

1. homoserine O-acetyltransferase, EC 2.3.1.31
   L-Homoserine_C4H9NO3 + Acetyl-CoA_C23H38N7O17P3S <=> Coenzyme A_C21H36N7O16P3S + O-Acetyl-L-homoserine_C6H11NO4  (cytoplasm)
   Genes: g213962

2. Cystathionine gamma-synthase, EC 2.5.1.48
   L-Cysteine_C3H7NO2S + O-Acetyl-L-homoserine_C6H11NO4 <=> L-Cystathionine_C7H14N2O4S + Acetate_C2H4O2  (cytoplasm)
   Genes: g128744

3. O-acetylhomoserine (thiol)-lyase, EC 2.5.1.49
   Methanethiol_CH4S + O-Acetyl-L-homoserine_C6H11NO4 <=> L-Methionine_C5H11NO2S + Acetate_C2H4O2  (cytoplasm)
   Genes: g54281

4. S-adenosylmethionine synthetase, EC 2.5.1.6
   H2O_H2O + L-Methionine_C5H11NO2S + ATP_C10H16N5O13P3 => Orthophosphate_H3O4P + Pyrophosphate_H4O7P2 + S-Adenosyl-L-methionine, S-Adenosyl-L-methionine; Acylcarnitine  (cytoplasm)
   Genes: g175387 and g208283

5. Homocysteine S-methyltransferase, EC 2.1.1.10
   L-Homocysteine_C4H9NO2S + S-Adenosyl-L-methionine, S-Adenosyl-L-methionine; Acylcarnitine => L-Methionine_C5H11NO2S + S-Adenosyl-L-homocysteine_C14H20N6O5S  (cytoplasm)
   Genes: g210376

6. Adenosylhomocysteinase (S-adenosyl-l-homocysteine hydrolase), EC 3.3.1.1
   H2O_H2O + S-Adenosyl-L-homocysteine_C14H20N6O5S => L-Homocysteine_C4H9NO2S + Adenosine_C10H13N5O4  (cytoplasm)
   Genes: g208343

7. Cystathionine beta-synthase, EC 4.2.1.22
   L-Homocysteine_C4H9NO2S + L-Serine_C3H7NO3 => H2O_H2O + L-Cystathionine_C7H14N2O4S  (cytoplasm)
   Genes: g49760

8. Cystathionine-b-lyase, EC 4.4.1.8
   H2O_H2O + L-Cystathionine_C7H14N2O4S => Pyruvate_C3H4O3 + L-Homocysteine_C4H9NO2S + NH3_H3N  (cytoplasm)
   Genes: g201388

9. Methionine synthase, EC 2.1.1.13
   L-Homocysteine_C4H9NO2S + 5-Methyltetrahydrofolate_C20H25N7O6 => Tetrahydrofolate_C19H23N7O6 + L-Methionine_C5H11NO2S  (cytoplasm)
   Genes: g203669

10. Cystathionine gamma-lyase, EC 4.4.1.1
   L-Cystathionine_C7H14N2O4S => NH3_H3N + L-Cysteine_C3H7NO2S + 2-Oxobutanoate_C4H6O3  (cytoplasm)
   Genes: g190884 or g194072

11. Diphthine synthase, EC 2.1.1.98
   2-(3-Carboxy-3-aminopropyl)-L-histidine + S-Adenosyl-L-methionine, S-Adenosyl-L-methionine; Acylcarnitine => 2-[3-Carboxy-3-(methylammonio)propyl]-L-histidine_C11H18N4O4 + S-Adenosyl-L-homocysteine_C14H20N6O5S  (cytoplasm)
   Genes: g47429

12. Cysteine synthase (O-acetylhomoserine sulfhydrylase), EC 2.5.1.47
   H2S_H2S + O-Acetyl-L-homoserine_C6H11NO4 => L-Homocysteine_C4H9NO2S + Acetate_C2H4O2  (cytoplasm)
   Genes: ((g207249 or g184767) or g181861) or g193596

Subsystem: Methionine metabolism